Text mining of the figure suggests these Homo sapiens genes: PHGDH, CPT1A, GLS

Caption: Stalk cells use fatty acid oxidation and amino acid metabolism for biomass synthesis. Like all endothelial cells, stalk cells rely heavily on glycolysis for ATP production. Fatty acid oxidation and amino acid metabolism are required to produce the macromolecules necessary for stalk cell proliferation. Carbon derived from fatty acid oxidation and glutamine catabolism contribute to nucleotide synthesis while glutamine and asparagine catabolism contribute to both protein synthesis and maintenance of redox homeostasis. The intracellular serine synthesis pathway links glucose metabolism with amino acid metabolism in stalk cells for the production of NTPs as well as heme synthesis, which maintains mitochondrial function and controls ROS production.
Paper: The Warburg Effect in Endothelial Cells and its Potential as an Anti-angiogenic Target in Cancer. Gillian Fitzgerald, et al. Front Cell Dev Biol. 2018;6:100. PMC6141712, FIGURE 3
Pathway figure: Stalk cells use fatty acid oxidation and amino acid metabolism for biomass synthesis
